Reaction: [thioredoxin]-dithiol + 2-oxo-3-sulfanylpropanoate = [thioredoxin]-disulfide + hydrogen sulfide + pyruvate
Not balanced or not checked.
Compounds:
- [thioredoxin]-dithiol (MNXM1090213; rheaG:10698)
- 2-oxo-3-sulfanylpropanoate (MNXM1214; chebi:57678), C3H3O3S, charge -1, SMILES O=C([O-])C(=O)CS
- [thioredoxin]-disulfide (MNXM1090214; rheaG:10700)
- hydrogen sulfide (MNXM1366460; chebi:29919), HS, charge -1, SMILES [H][S-]
- pyruvate (MNXM23; chebi:15361), C3H3O3, charge -1, SMILES CC(=O)C(=O)[O-]

The same reaction in each source database:
- Rhea: 2-oxo-3-sulfanylpropanoate + [thioredoxin]-dithiol = [thioredoxin]-disulfide + hydrogen sulfide + pyruvate + H(+)

Names: 3-mercaptopyruvate sulfurtransferase
EC numbers: 2.8.1.2 (3-mercaptopyruvate sulfurtransferase)
Source identifiers: Rhea 21740
MetaNetX MNXR166164
